FBL: innate immunity interactions
Curated in InnateDB. Organism: Homo sapiens.

BMI1 physically associates with FBL (physical association). coimmunoprecipitation, epithelial cell, prostate gland, PMID 24457600
EEB physically associates with FBL (physical association). anti bait coimmunoprecipitation, epithelial cell, prostate gland, PMID 24457600
RNF2 (RING1B) physically associates with FBL (physical association). anti bait coimmunoprecipitation, epithelial cell, prostate gland, PMID 24457600